Automatic matches of the figure's words to Homo sapiens gene names (unchecked): GAL, TNF, NLRP3, GSDMD

Caption: Nrf2 signaling pathway of EGCG in the treatment of MASLD on zebrafish
Paper: Green tea epigallocatechin gallate attenuate metabolic dysfunction-associated steatotic liver disease by regulation of pyroptosis. Jie Zhang, et al. Lipids Health Dis. 2025;24(NA). PMC12084965, F7
Pathway figure: Green tea epigallocatechin gallate attenuate metabolic dysfunction-associated steatotic liver disease by regulation of pyroptosis
